Organism: Bacillus subtilis 168
Source: SubtiWiki

Genes in order:
1. ykkC (BSU_13090): subunit of guanidine exporter
2. ykkD (BSU_13100): subunit of guanidine exporter

Rna switch: YkkC riboswitch

Operon: ykkC to ykkD operon
